Glucose-Alanine Cycle
Source: PathBank, through Pathway Commons. Organism: Homo sapiens.
Genes (4): GLUD1, GPT, GPT2, SLC25A22
Small molecules (8): 2-oxoglutaric acid; L-alanine; L-glutamic acid; NAD(+); NADH; ammonia; pyruvic acid; water
The pairs below are inferred automatically from reactions and complexes. Any citations are for those, not for the pair itself.

Binary relations derived from the pathway's reactions:
GLUD1 catalyses a step that precedes the step catalysed by GPT, GPT2.
Each of GPT, GPT2 catalyses a step that precedes the step catalysed by GLUD1; SLC25A22 [PMID 11863375, 14598172].
SLC25A22 catalyses a step that precedes the step catalysed by GLUD1; GPT, GPT2 [PMID 11863375, 14598172].
Each of water, NAD(+) is consumed under control of GLUD1.
L-glutamic acid is consumed under control of GLUD1, GPT, GPT2.
L-alanine is consumed under control of GPT, GPT2 [PMID 11863375].
Each of 2-oxoglutaric acid, pyruvic acid is consumed under control of GPT, GPT2.
Each of water, NAD(+) is used to produce 2-oxoglutaric acid, NADH, ammonia.
L-glutamic acid is used to produce 2-oxoglutaric acid, L-alanine, NADH, ammonia.
Each of L-alanine, 2-oxoglutaric acid is used to produce L-glutamic acid, pyruvic acid.
pyruvic acid is used to produce 2-oxoglutaric acid, L-alanine.
GLUD1 controls production of 2-oxoglutaric acid, NADH, ammonia.
Each of GPT, GPT2 controls production of 2-oxoglutaric acid, L-glutamic acid, pyruvic acid; L-alanine [PMID 11863375].
water reacts with L-glutamic acid, NAD(+).
NAD(+) reacts with L-glutamic acid.
L-glutamic acid reacts with pyruvic acid.
L-alanine reacts with 2-oxoglutaric acid.
SLC25A22 controls transport of the chemical L-glutamic acid.